sulfite oxidation V (SoeABC) (MetaCyc pathway)

1 reaction in ModelSEED biochemistry, ordered through shared intermediates.

1. H2O + Sulfite + Menaquinones <=> Sulfate + H+ + Menaquinols
  unnamed reaction, rxn44357; EC 1.8.5.6

Classes: Sulfite Oxidation; Sulfide Oxidation; Chemoautotrophic Energy Metabolism; Sulfur Compound Metabolism; Inorganic Nutrient Metabolism; Generation of Precursor Metabolite and Energy; Degradation/Utilization/Assimilation

Contained in: superpathway of sulfide oxidation (phototrophic sulfur bacteria)